Digoxin
Ovis aries, Comparative Toxicogenomics Database, MeSH D004077

Interactions in context:
- ABCB1 results in decreased uptake of Digoxin (PMID 20557448)
- Cyclosporine inhibits the reaction [ABCB1 results in decreased uptake of Digoxin] (PMID 20557448)
- Verapamil inhibits the reaction [ABCB1 results in decreased uptake of Digoxin] (PMID 20557448)
